An enzyme

Reaction:
  tetramethylammonium + a [Co(I) tetramethylammonium-specific corrinoid protein] = a [methyl-Co(III) tetramethylammonium-specific corrinoid protein] + trimethylamine

Reactions in KEGG:
  Tetramethylammonium + Co(I) corrinoid protein <=> Trimethylamine + Methyl-Co(III) corrinoid protein (R10017)

Substrates:
  tetramethylammonium; [Co(I) tetramethylammonium-specific corrinoid protein]

Products:
  [methyl-Co(III) tetramethylammonium-specific corrinoid protein]; trimethylamine

This enzyme is tetramethylammonium---corrinoid protein Co-methyltransferase.
EC 2.1.1.252
Class: Transferases > Transferring one-carbon groups > Methyltransferases
Systematic name: tetramethylammonium:5-hydroxybenzimidazolylcobamide Co-methyltransferase
Also called: mtqB (gene name); tetramethylammonium methyltransferase

Comment:
  The enzyme, which catalyses the transfer of a methyl group from tetramethylammonium to a tetramethylammonium-specific corrinoid protein (MtqC), is involved in methanogenesis from tetramethylammonium. Methylation of the corrinoid protein requires the central cobalt to be in the Co(I) state. During methylation the cobalt is oxidized to the Co(III) state. The methylated corrinoid protein is substrate for EC 2.1.1.253, methylated tetramethylammonium-specific corrinoid protein:coenzyme M methyltransferase.

History:
  EC 2.1.1.252 created 2012

References:
  Asakawa S et al. Tetramethylammonium:coenzyme M methyltransferase system from methanococcoides sp Arch Microbiol 170:220-6 (1998) PMID:9732435
